MNXR104291: D sorbitol transport in via proton symport

Reaction: PMF [side 1] + D-sorbitol [side 1] = PMF [side 2] + D-sorbitol [side 2]
Mass and charge balanced. Transport between compartments.
Compounds:
- PMF (MNXM01; mnx:PMF), H, charge 1, SMILES [H+]
- D-sorbitol (MNXM736685; chebi:17924), C6H14O6, charge 0, SMILES OC[C@@H](O)[C@@H](O)[C@H](O)[C@@H](O)CO

The same reaction in each source database:
- BiGG SBTt2 (D sorbitol transport in via proton symport): H+ [cytosol] + D-Sorbitol [cytosol] = H+ [extracellular] + D-Sorbitol [extracellular]
- ModelSEED rxn05648 (TRANS-RXNAVI-26524.ce.brachyexp.SORBITOL_SORBITOL; D-sorbitol transport in via proton symport): H+ [outside] + Sorbitol [outside] = H+ [inside] + Sorbitol [inside]
- VMH SBTt6: h [extracellular] + D-glucitol [extracellular] => h [cytosol] + D-glucitol [cytosol]
- VMH SBTt6pp: h [periplasm] + D-glucitol [periplasm] => h [cytosol] + D-glucitol [cytosol]
